Organism: Pseudomonas aeruginosa PAO1
Location: Cytoplasmic Membrane
General function: transport, transmembrane transport
Specific function: transporter activity

Gene Ontology:
Component: integral component of membrane
Function: transporter activity
Process: transport; transmembrane transport

Protein: probable major facilitator superfamily (MFS) transporter probable MFS transporter (PA1569)